MNXR204487: reaction in the MetaNetX namespace

Reaction: cerivastatin-M22 (MNXM1582203) [side 1] = cerivastatin-M22 (MNXM1582203) [side 2]
Mass and charge balanced. Transport between compartments.
Compounds:
- cerivastatin-M22 (MNXM1582203; vmhM:crvsm22), C25H29FNNaO4, charge 0, SMILES CC(C)C1=NC(C(C)C)=C(C=CC2CC([O-])CC(=O)O2)C(C2=CC=C(F)C=C2)=C1CO.[Na+]

The same reaction in each source database:
- VMH CRVSM22itr: cerivastatin-M22 [endoplasmic reticulum] => cerivastatin-M22 [cytosol]
